CEL (Homo sapiens): relations recorded in Comparative Toxicogenomics Database
This database curates links between chemicals and genes. Its gene-to-gene pairs are inferred by rule, often only because both genes are linked to the same chemical, so the cited papers may not show a direct effect.

CEL controls consumption of 4-nitrophenyl acetate [PMID 11592731].
CEL has its expression controlled by NOG [PMID 27188386]; TGFB1 [PMID 30165855].
CEL is affected by 17beta-estradiol [PMID 30165855, 31614463]; 2,2',4,4',5,5'-hexachlorobiphenyl [PMID 23146750]; 2,2',4,4'-Tetrabromodiphenyl ether [PMID 23146750]; 2-palmitoylglycerol [PMID 37199045]; 3,3',4,4',5-pentachlorobiphenyl [PMID 23146750]; Arsenic [PMID 18414638]; Lasiocarpine [PMID 32234424]; Nor-9-carboxy-delta9-THC [PMID 30521419]; Resveratrol [PMID 16099206]; Selenium [PMID 19244175]; actinomycin D [PMID 21527772]; aflatoxin B1 [PMID 20106945, 21527772, 21632981, 22100608, 30157460, 32234424]; antimycin A [PMID 33512557]; aristolochic acid A [PMID 33212167]; azoxystrobin [PMID 33512557]; benzo[a]pyrene [PMID 20106945, 21632981, 27901495, 32234424]; bis(2-chloroethyl) sulfide [PMID 25102026]; bisphenol A [PMID 17912697, 23146750]; cadmium dichloride [PMID 26472689]; calcitriol [PMID 21592394]; cisplatin [PMID 27594783]; cyclophosphamide [PMID 21527772]; deguelin [PMID 33512557]; dihydroxyacetone [PMID 32506039]; dorsomorphin [PMID 27188386].
CEL is affected by ethyl methanesulfonate [PMID 23649840]; etoposide [PMID 21527772]; fenpyroximate [PMID 33512557]; formaldehyde [PMID 23649840]; hydralazine [PMID 17183730]; iron dichloride [PMID 35984750]; isotretinoin [PMID 18769122]; methyl methanesulfonate [PMID 21527772, 23649840]; orlistat [PMID 11592731, 12381337]; p-chloromercuribenzoic acid [PMID 26272509, 27188386]; paracetamol [PMID 22230336]; perfluorononanoic acid [PMID 32588087]; perfluorooctanoic acid [PMID 23146750]; phenylmercury acetate [PMID 26272509, 27188386]; picoxystrobin [PMID 33512557]; polyphenol [PMID 16099206]; pyrimidifen [PMID 33512557]; quercetin [PMID 21632981]; rotenone [PMID 33512557, 36586010]; sunitinib [PMID 31533062]; taurocholic acid [PMID 16099206]; tebufenpyrad [PMID 33512557]; testosterone [PMID 21592394]; valproic acid [PMID 17183730, 29154799, 29501571].